Data on one enzyme class from the literature (BRENDA)
Reaction: UDP-alpha-D-galactose + soyasapogenol B 3-O-beta-D-glucuronide = UDP + soyasaponin III
Natural substrates and products in Glycine max: UDP-galactose + soyasapogenol B 3-O-beta-D-glucuronide -> UDP + soyasaponin III (the enzyme is involved in the biosynthesis of soyasaponin I in Glycine max) [Shibuya 2010]
Substrates and products in Glycine max: UDP-galactose + soyasapogenol B 3-O-beta-D-glucuronide -> UDP + soyasaponin III (high substrate specificity for soyasapogenol B 3-O-beta-D-glucuronide; product: soyasaponin III i.e. 3beta-(2-O-beta-D-galactopyranosyl-beta-D-glucopyranosyloxyuronic acid)olean-12-ene-22beta,24-diol) [Shibuya 2010]
KM in Glycine max: 0.012 mM for soyasapogenol B 3-O-beta-D-glucuronide (pH 7.4, 37°C) [Shibuya 2010]
Function in Glycine max: physiological function (part of the biosynthetic pathway for soyasaponins) [Shibuya 2010]
Subunits in Glycine max: x * 55866, calculated from sequence [Shibuya 2010]
Molecular weight in Glycine max: 55866 Da (x * 55866, calculated from sequence) [Shibuya 2010]
pH optimum in Glycine max: 7.4 (assay at) [Shibuya 2010]
Temperature optimum in Glycine max: 37 °C (assay at) [Shibuya 2010]
Cloning in Glycine max: expression in Escherichia coli [Shibuya 2010]

Enzyme: EC 2.4.1.272: soyasapogenol B glucuronide galactosyltransferase.
Class: Transferases > Glycosyltransferases > Hexosyltransferases
Synonyms: GmSGT2, UDP-galactose:SBMG-galactosyltransferase, UGT73P2
MetaCyc pathways: soybean saponin I biosynthesis
Protein in Glycine max: GmSGT2 (D4Q9Z4) [Shibuya 2010]
Names used in Glycine max: GmSGT2 [Shibuya 2010]; UDP-galactose:SBMG-galactosyltransferase [Shibuya 2010]; UGT73P2 [Shibuya 2010]

References:
[Shibuya 2010] Shibuya, M.; Nishimura, K.; Yasuyama, N.; Ebizuka, Y. Identification and characterization of glycosyltransferases involved in the biosynthesis of soyasaponin I in Glycine max (2010), FEBS Lett., 584, 2258-2264.